TCL1A (Homo sapiens): relations recorded in Comparative Toxicogenomics Database

TCL1A is affected by benzo[a]pyrene [PMID 27901495]; cadmium dichloride [PMID 33129824]; paracetamol [PMID 26690555]; perfluorooctanoic acid [PMID 36326898]; polycyclic arene [PMID 30753342]; sodium arsenite [PMID 25879800].